A human gene variant entry

Variations
  mutations; OmimVar: 600692

Networks
  Cytoskeleton in muscle cells (nt06539)

Diseases
  Distal arthrogryposis (H00811)

Name of this variant: TNNT3 gain of function mutation
KEGG variant 7140v1, Homo sapiens
Type: Gain of function
Gene: TNNT3  troponin T, fast skeletal muscle isoform 8

References
  Robinson P et al. Mutations in fast skeletal troponin I, troponin T, and beta-tropomyosin that cause distal arthrogryposis all increase contractile function. FASEB J 21:896-905 (2007) doi:10.1096/fj.06-6899com
